EC 4.1.1.20: diaminopimelate decarboxylase (BRENDA) (part 1 of 2)
Reaction: meso-2,6-diaminoheptanedioate = L-lysine + CO2
Class: Lyases > Carbon-carbon lyases > Carboxy-lyases
Synonyms: At3g14390, At5g11880, DAP decarboxylase, DAP decarboxylase 1, DAP decarboxylase 2, DAP-decarboxylase, DAPDC, DAPDC 1, DAPDC 2, DDC, Decarboxylase, diaminopimelate, diaminopimelate decarboxylase 1, diaminopimelate decarboxylase 2, Diaminopimelic acid decarboxylase, LysA, LYSA1, LYSA2, meso-DAP decarboxylase, meso-diaminopimelate decarboxylase
BRENDA pathways: lysine metabolism
KEGG pathways: Biosynthesis of secondary metabolites; Lysine biosynthesis; Microbial metabolism in diverse environments
MetaCyc pathways: L-lysine biosynthesis I; L-lysine biosynthesis II; L-lysine biosynthesis III; L-lysine biosynthesis VI

Chatterjee, S.P.; White, P.J. Activities and regulation of the enzymes of lysine biosynthesis in a lysine-excreting strain of Bacillus megaterium (1982), J. Gen. Microbiol., 128, 1073-1081.
Organisms: Priestia megaterium, Priestia megaterium CII 19
Natural substrates and products: meso-2,6-Diaminoheptanedioate -> ? (lysine biosynthesis) [Priestia megaterium, Priestia megaterium CII 19]
Substrates and products: meso-2,6-Diaminoheptanedioate -> L-Lysine + CO2 [Priestia megaterium, Priestia megaterium CII 19]
Specific activity: 0.046-0.058 µmol/min/mg [Priestia megaterium]
Localisation: extracellular [Priestia megaterium]

Chatterjee, S.P.; Singh, B.K.; Gilvarg, C. Biosynthesis of lysine in plants: the putative role of meso-diaminopimelate dehydrogenase (1994), Plant Mol. Biol., 26, 285-290.
Organisms: Chlamydomonas sp., Glycine max, Nicotiana tabacum, Zea mays
Protein: soy bean [Glycine max]; tobacco [Nicotiana tabacum]; corn [Zea mays]
Substrates and products: meso-2,6-Diaminoheptanedioate -> L-Lysine + CO2 [Zea mays, Nicotiana tabacum, Glycine max, Chlamydomonas sp.]
Specific activity: 0.008 µmol/min/mg [Nicotiana tabacum]; 0.01 µmol/min/mg [Chlamydomonas sp.]; 0.017 µmol/min/mg [Glycine max]; 0.048 µmol/min/mg [Zea mays]
Source tissue: cell culture [Nicotiana tabacum]; leaf [Glycine max]

Denman, R.F.; Hoare, D.S.; Work, E. Diaminopimelic acid decarboxylase in pyridoxin-deficient Escherichia coli (1955), Biochim. Biophys. Acta, 16, 442-443.
Organisms: Escherichia coli
Natural substrates and products: meso-2,6-Diaminoheptanedioate -> ? (lysine biosynthesis)
Substrates and products: meso-2,6-Diaminoheptanedioate -> L-Lysine + CO2
Cofactors: pyridoxal 5'-phosphate
pH optimum: 6.8

Vogel, H.J.; Hirvonen, A.P. Diaminopimelate decarboxylase (1971), Methods Enzymol., 17B, 146-150.
Organisms: Landoltia punctata, Lemna perpusilla
Protein: duckweed [Landoltia punctata, Lemna perpusilla]
Natural substrates and products: meso-2,6-Diaminoheptanedioate -> ? (lysine biosynthesis) [Landoltia punctata]
Substrates and products: meso-2,6-Diaminoheptanedioate -> L-Lysine + CO2 [Landoltia punctata, Lemna perpusilla]
Inhibitors (-): mercuribenzoic acid [Landoltia punctata]; meso-2,6-diaminoheptanedioate (substrate inhibition) [Landoltia punctata]; p-chloromercuribenzoate [Landoltia punctata]
KM: 0.1 mM for meso-2,6-diaminoheptanedioate [Landoltia punctata]
pH optimum: 7 [Landoltia punctata]
Temperature optimum: 37 °C (enzyme assay at) [Landoltia punctata]

White, P.J. Diaminopimelate decarboxylase (Escherichia coli) (1971), Methods Enzymol., 17B, 140-145.
Organisms: Escherichia coli
Substrates and products: meso-2,6-Diaminoheptanedioate -> L-Lysine + CO2
Cofactors: pyridoxal 5'-phosphate (absolute requirement)
Activators (+): 2,3-Dimercaptopropan-1-ol (activates)
Inhibitors (-): 2,3-Diaminopropionic acid; glutamic acid; L-cystine; L-lysine; Penicillamine (no effect at 10fold pyridoxal phosphate concentration)
KM: 1.7 mM for meso-2,6-diamininoheptanedioate
Specific activity: 7.5 µmol/min/mg
Molecular weight: 200000 Da
pH optimum: 6.8
Temperature optimum: 37 °C (enzyme assay at)
Temperature range: 25-45 °C (relative rates of decarboxylation at 25C, 37C, 45C are 0.17 : 1.0 : 1.6)
Storage: -15°C, sodium phosphate buffer, pH 6.8, 4 months, about 50% loss of activity; 2¦C, sodium phosphate buffer, pH 6.8, several days

Rosner, A. Control of lysine biosynthesis in Bacillis subtilis: inhibition of diaminopimelate decarboxylase by lysine (1975), J. Bacteriol., 121, 20-28.
Organisms: Bacillus subtilis, Brevibacterium sp.
Natural substrates and products: meso-2,6-Diaminoheptanedioate -> ? (lysine biosynthesis) [Bacillus subtilis]
Substrates and products: meso-2,6-Diaminoheptanedioate -> L-Lysine + CO2 [Bacillus subtilis, Brevibacterium sp.]
Cofactors: pyridoxal 5'-phosphate (Km: 0.002 mM) [Bacillus subtilis]
Metals and ions: K+ (activates) [Bacillus subtilis]; Na+ (activates) [Bacillus subtilis]
Activators (+): EDTA (activates) [Bacillus subtilis]
Inhibitors (-): D-Lysine [Bacillus subtilis]; L-2,4-diaminobutyrate [Bacillus subtilis]; L-lysine (involved in sequential feedback inhibition, pH-dependent) [Bacillus subtilis]; L-ornithine [Bacillus subtilis]; L-S-aminoethylcysteine [Bacillus subtilis]; n-butylamine [Bacillus subtilis]
KM: 1 mM for meso-2,6-diaminoheptanedioate [Bacillus subtilis]
Molecular weight: 105000 Da (gel filtration) [Bacillus subtilis]
pH optimum: 8.5 [Bacillus subtilis]
pH range: 7.5-9 (more than half-maximal activity between 7.5 and pH 9.0) [Bacillus subtilis]
Temperature optimum: 25 °C (enzyme assay at) [Bacillus subtilis]

Mazelis, M.N.; Miflin, B.J.; Prati, H.M. A chloroplast-localized diaminopimelate decarboxylase in higher plants (1976), FEBS Lett., 64, 197-200.
Organisms: Vicia faba
Protein: bean
Substrates and products: meso-2,6-Diaminoheptanedioate -> L-Lysine + CO2
Cofactors: pyridoxal 5'-phosphate
Inhibitors (-): Aminooxyacetate; NH2OH
KM: 0.3 mM for meso-2,6-diaminoheptanedioate
Localisation: chloroplast
Source tissue: leaf
pH optimum: 7
Temperature optimum: 30 °C (enzyme assay at)
Stability: stable to freezing and thawing

Schroder, D.; Wolfel, L.; Schoeter, A.; Mach, F. Lysinbiosynthese bei Pseudomonas aeruginosa PAO 1:1. Einfluss von Cetyl-trimethyl-ammoniumbromid auf P. aeruginosa PAO 1 bei der Bestimmung der DAP-Decarboxylaseaktivität (1978), Z. Allg. Mikrobiol., 18, 361-364.
Organisms: Pseudomonas aeruginosa
Natural substrates and products: meso-2,6-Diaminoheptanedioate -> ? (lysine biosynthesis)
Substrates and products: meso-2,6-Diaminoheptanedioate -> L-Lysine + CO2
Temperature optimum: 37 °C (enzyme assay at)

Schroeder, D.; Woelfel, L.; Schroeter, A.; Mach, F. Lysinbiosynthese bei Pseudomonas aeruginosa PAO 1 II. Erste Untersuchungen der DAP-Decarboxylase Lysin-auxotropher Mutanten von P. aeruginosa PAO 1 (1978), Z. Allg. Mikrobiol., 18, 453-456.
Organisms: Pseudomonas aeruginosa
Natural substrates and products: meso-2,6-Diaminoheptanedioate -> ? (lysine biosynthesis)
Substrates and products: meso-2,6-Diaminoheptanedioate -> L-Lysine + CO2
Specific activity: 0.0156 µmol/min/mg

Asada, Y.; Tanizawa, K.; Kawabata, Y.; Misuno, H.; Soda, K. Purification and properties of meso-alpha,epsilon-diaminopimelate decarboxylase from Bacillus sphaericus (1981), Agric. Biol. Chem., 45, 1513-1514.
Organisms: Lysinibacillus sphaericus
Natural substrates and products: meso-2,6-Diaminoheptanedioate -> ? (lysine biosynthesis)
Substrates and products: Lanthionine -> ? (slowly); meso-2,6-Diaminoheptanedioate -> L-Lysine + CO2
Cofactors: pyridoxal 5'-phosphate (Km: 0.0061 mM)
Activators (+): 2,3-Dimercaptopropan-1-ol (activates); dithiothreitol (activates)
Inhibitors (-): D,L-alpha-aminoheptanedioate; L-2,4-diaminobutyrate; L-cystine; L-lysine
KM: 1.7 mM for meso-2,6-diamininoheptanedioate
Specific activity: 28.3 µmol/min/mg
Molecular weight: 80000 Da (gel filtration)
pH range: 6.8-7.9
Temperature optimum: 37 °C (enzyme assay at)
Thermal stability: 50 °C (stable for 10 min at pH 6.0-7.5)

Asada, Y.; Tanizawa, K.; Sawada, S.; Suzuki, T.; Misono, H.; Soda, K. Stereochemistry of meso-'a,e'-diaminopimelate decarboxylase reaction: the first evidence for pyridoxal 5'phosphate dependent decarboxylation with inversion of configuration (1981), Biochemistry, 20, 6881-6886.
Organisms: Lysinibacillus sphaericus
Reaction and mechanism: meso-2,6-Diaminoheptanedioate = L-lysine + CO2 (stereochemistry)
Natural substrates and products: meso-2,6-Diaminoheptanedioate -> ? (lysine biosynthesis)
Substrates and products: meso-2,6-Diaminoheptanedioate -> L-Lysine + CO2
Cofactors: pyridoxal 5'-phosphate

Dierks-Ventling, C. Lysine biosynthesis and utilization during seed development of normal and opaque-2 Zea mays L. (1983), Planta, 157, 233-238.
Organisms: Zea mays
Protein: corn
Substrates and products: meso-2,6-Diaminoheptanedioate -> L-Lysine + CO2
KM: 0.166 mM for meso-2,6-diaminoheptanedioate
Source tissue: embryo; endosperm; seed

Sen, S.K.; Chatterjee, M.; Chatterjee, S.P.; Banerjee, A.K. Activity of diaminopimelic acid decarboxylase in bacteria producing lysine (1983), Acta Biotechnol., 3, 217-220.
Organisms: Arthrobacter globiformis, Corynebacterium glutamicum, Enterococcus faecalis, Kocuria varians, Micrococcus luteus, Staphylococcus aureus
Natural substrates and products: meso-2,6-Diaminoheptanedioate -> ? (lysine biosynthesis) [Micrococcus luteus, Arthrobacter globiformis, Kocuria varians]
Substrates and products: meso-2,6-Diaminoheptanedioate -> L-Lysine + CO2 [Staphylococcus aureus, Enterococcus faecalis, Corynebacterium glutamicum, Micrococcus luteus, Arthrobacter globiformis, Kocuria varians]

Bakhiet, N.; Forney, F.W.; Stahly, D.P.; Daniels, L. Lysine biosynthesis in Methanobacterium thermoautotrophicum is by the diaminopimelic acid pathway (1984), Curr. Microbiol., 10, 195-198.
Organisms: Methanospirillum hungatei, Methanothermobacter thermautotrophicus
Substrates and products: meso-2,6-Diaminoheptanedioate -> L-Lysine + CO2 [Methanothermobacter thermautotrophicus, Methanospirillum hungatei]
Inhibitors (-): L-lysine [Methanothermobacter thermautotrophicus]
Temperature optimum: 57 °C (assayed at) [Methanothermobacter thermautotrophicus]

Jouanneau, J.; Stragier, P.; Bouvier, J.; Patte, J.C.; Yaniv, M. Expression in mammalian cells of the diaminopimelic acid decarboxylase of Escherichia coli permits cell growth in lysine-free medium (1985), Eur. J. Biochem., 145, 175-178.
Organisms: Escherichia coli
Substrates and products: meso-2,6-Diaminoheptanedioate -> L-Lysine + CO2
Cloning: expression in FR3T3 and other mammalian cells

Kelland, J.C.; Palcic, M.M.; Pickard, M.A.; Vederas, J.C. Stereochemistry of lysine formation by meso-diaminopimelate decarboxylase from wheat germ: use of 1H-13C NMR shift correlation to detect stereospecific deuterium labeling (1985), Biochemistry, 24, 3263-3267.
Organisms: Triticum sp.
Protein: wheat
Reaction and mechanism: meso-2,6-Diaminoheptanedioate = L-lysine + CO2 (stereochemistry)
Natural substrates and products: meso-2,6-Diaminoheptanedioate -> ? (lysine biosynthesis)
Substrates and products: meso-2,6-Diaminoheptanedioate -> L-Lysine + CO2
Source tissue: germ

Kelland, J.C.; Arnold, L.D.; Palcic, M.M.; Pickard, M.A.; Vederas, J.C. Analogs of diaminopimelic acid as inhibitors of meso-diaminopimelate decarboxylase from Bacillus sphaericus and wheat germ (1986), J. Biol. Chem., 261, 13216-13223.
Organisms: Lysinibacillus sphaericus, Triticum sp.
Protein: wheat [Triticum sp.]
Substrates and products: meso-2,6-Diaminoheptanedioate -> L-Lysine + CO2 [Lysinibacillus sphaericus, Triticum sp.]
Inhibitors (-): diaminoheptanedioic acid (analogs) [Lysinibacillus sphaericus]; various substrate analogs [Lysinibacillus sphaericus, Triticum sp.]; N-Hydroxydiaminoheptanedioate (Ki: 0.91 mM) [Lysinibacillus sphaericus]; N-Hydroxydiaminoheptanedioate (Ki: 0.71 mM) [Triticum sp.]
Ki: 0.91 mM for N-Hydroxydiaminoheptanedioate [Lysinibacillus sphaericus]
Source tissue: germ [Lysinibacillus sphaericus, Triticum sp.]

Yeh, P.; Sicard, A.M.; Sinskey, A.J. General organization of the genes specifically involved in the diaminopimelate-lysine biosynthetic pathway of Corynebacterium glutamicum (1988), Mol. Gen. Genet., 212, 105-111.
Organisms: Corynebacterium glutamicum, Corynebacterium glutamicum AS019
Substrates and products: meso-2,6-Diaminoheptanedioate -> L-Lysine + CO2 [Corynebacterium glutamicum, Corynebacterium glutamicum AS019]
Cloning: expression in Escherichia coli [Corynebacterium glutamicum]

Styriak, I.; Timashova-Kalcheva, E.O.; Kmet, V.; Maljuta, S.S. DAP-decarboxylase activity and lysine production by rumen bacteria (1992), Arch. Anim. Nutr., 42, 71-77.
Organisms: Butyrivibrio fibrisolvens, Clostridium spp., Fibrobacter succinogenes, Megasphaera elsdenii, Selenomonas ruminantium, Streptococcus equinus
Substrates and products: meso-2,6-Diaminoheptanedioate -> L-Lysine + CO2 [Streptococcus equinus, Selenomonas ruminantium, Megasphaera elsdenii, Butyrivibrio fibrisolvens, Clostridium spp., Fibrobacter succinogenes]
Specific activity: 0.091 µmol/min/mg [Streptococcus equinus]; 0.116 µmol/min/mg [Butyrivibrio fibrisolvens]; 0.128 µmol/min/mg [Fibrobacter succinogenes]; 0.209 µmol/min/mg [Clostridium spp.]; 0.418 µmol/min/mg [Megasphaera elsdenii]; 0.629 µmol/min/mg [Selenomonas ruminantium]
Application: nutrition (lysine complementation of calf nutrition by lysine-overproducing rumen bacteria, considered) [Streptococcus equinus, Selenomonas ruminantium, Megasphaera elsdenii, Butyrivibrio fibrisolvens, Clostridium spp., Fibrobacter succinogenes]

White, P.J. The regulation of diaminopimelate decarboxylase activity in Escherichia coli strain W (1976), J. Gen. Microbiol., 96, 51-62.
Organisms: Escherichia coli
Substrates and products: meso-2,6-Diaminoheptanedioate -> L-Lysine + CO2
Activators (+): D-Lysine (activates)
Inhibitors (-): D-Lysine (not); L-lysine (reversed by diaminoheptanedioate addition)

Mills, D.A.et al. Cloning and sequence analysis of the meso-diaminopimelate decarboxylase gene from Bacillus methanolicus MGA 3 and comparison to other decarboxylase genes (1993), Appl. Environ. Microbiol., 59, 2927-2937.
Organisms: Bacillus methanolicus
Substrates and products: meso-2,6-Diaminoheptanedioate -> L-Lysine + CO2

Momany, C.; Levdikov, V.; Blagova, L.; Crews, K. Crystallization of diaminopimelate decarboxylase from Escherichia coli, a stereospecific D-amino-acid decarboxylase (2002), Acta Crystallogr. Sect. D, 58, 549-552.
Organisms: Escherichia coli
Natural substrates and products: meso-2,6-Diaminoheptanedioate -> L-Lysine + CO2 (final step in L-lysine biosynthesis)
Substrates and products: meso-2,6-Diaminoheptanedioate -> L-Lysine + CO2
Cofactors: pyridoxal 5'-phosphate
Specific activity: 7 µmol/min/mg (recombinant DDC, 37°C); 9 µmol/min/mg (native DDC)
Molecular weight: 52500 Da (gel filtration, recombinant DDC); 200000 Da (ultracentrifugation)
Crystal structure: vapor-diffusion at room temperature, crystals are grown from 0.002 mL DDC solution in 50 mM sodium MES, pH 6.0 and 0.1 mM pyridoxal 5'-phosphate mixed with 0.002 ml well solution consisting of 1.44-1.54 M lithium sulfate, 50 mM MES, pH 6.0, and 0.1 mM pyridoxal 5'-phosphate
Cloning: overexpression in Escherichia coli
Names used: DDC

Gokulan, K.; Rupp, B.; Pavelka, M.S., Jr.; Jacobs, W.R., Jr.; Sacchettini, J.C. Crystal structure of Mycobacterium tuberculosis diaminopimelate decarboxylase, an essential enzyme in bacterial lysine biosynthesis (2003), J. Biol. Chem., 278, 18588-18596.
Organisms: Mycobacterium tuberculosis, Mycobacterium tuberculosis H37Rv
Protein: lysA (P9WIU7) [Mycobacterium tuberculosis, Mycobacterium tuberculosis H37Rv]
Natural substrates and products: meso-2,6-Diaminoheptanedioate -> L-Lysine + CO2 [Mycobacterium tuberculosis, Mycobacterium tuberculosis H37Rv]
Cofactors: pyridoxal 5'-phosphate [Mycobacterium tuberculosis]
Crystal structure: vapor-diffusion in hanging drops at 18°C, crystals grow within 3-7 days in 0.004 ml hanging-drops containing 0.002 ml of DAPDC at 10 mg/ml and 5 mM lysine, equilibration against 0.5 ml well solution containing 24% polyethylene glycol mono-methylester 5000, 100 mM MES, pH 6.3, and 60 mM ammonium sulfate, crystals diffract to 2.6 A [Mycobacterium tuberculosis]
Cloning: expression in Escherichia coli [Mycobacterium tuberculosis]
Purification: recombinant DAPDC [Mycobacterium tuberculosis]
Names used: DAPDC [Mycobacterium tuberculosis]

Ray, S.S.; Bonanno, J.B.; Rajashankar, K.R.; Pinho, M.G.; He, G.; De Lencastre, H.; Tomasz, A.; Burley, S.K. Cocrystal structures of diaminopimelate decarboxylase: mechanism, evolution, and inhibition of an antibiotic resistance accessory factor (2002), Structure, 10, 1499-1508.
Organisms: Methanocaldococcus jannaschii
Natural substrates and products: meso-2,6-Diaminoheptanedioate -> L-Lysine + CO2 (last step in L-lysine biosynthesis)
Substrates and products: meso-2,6-Diaminoheptanedioate -> L-Lysine + CO2
Inhibitors (-): 1,5-Diaminopentane; 1,6-diaminohexane; 1,7-Diaminoheptane; adipic acid; azelaic acid; caproic acid
Ki: 0.0024 mM for 1,6-diaminohexane; 0.0025 mM for 1,7-Diaminoheptane; 0.004 mM for 1,5-Diaminopentane; 0.089 mM for azelaic acid; 0.13 mM for adipic acid; 0.21 mM for caproic acid
Subunits: x * 50000, mass spectrometry
Molecular weight: 50000 Da (x * 50000, mass spectrometry)
Crystal structure: co-crystals of DAPDC and azelaic acid and L-lysine at 2.6 A and 2.0 A resolution, respectively, hanging drop vapor-diffusion, 12% polyethylene glycol 6000, 100 mm Tris-Cl, pH 8.0, 20 mM MgCl2 and 10 mM L-lysine
Cloning: expression in Escherichia coli
Purification: recombinant DAPDC
Names used: DAPDC

Kefala, G.; Perry, L.J.; Weiss, M.S. Cloning, expression, purification, crystallization and preliminary x-ray diffraction analysis of LysA (Rv1293) from Mycobacterium tuberculosis (2005), Acta Crystallogr. Sect. F, F61, 782-784.
Organisms: Mycobacterium tuberculosis
Crystal structure: hanging-drop vapour-diffusion method, crystals grown in absence of substrate or cofactor are colourless and appear to contain one homotetramer of LysA in the asymmetric unit
Cloning: expression in Escherichia coli
Purification: recombinant
Names used: DAPDC; LysA

Gunji, Y.; Tsujimoto, N.; Shimaoka, M.; Ogawa-Miyata, Y.; Sugimoto, S.; Yasueda, H. Characterization of the L-lysine biosynthetic pathway in the obligate methylotroph Methylophilus methylotrophus (2004), Biosci. Biotechnol. Biochem., 68, 1449-1460.
Organisms: Methylophilus methylotrophus
Protein: parental strain AS1 and its G49 derivative
Specific activity: 0.09 µmol/min/mg (wild-type strain AS1); 0.45 µmol/min/mg (mutant G49 strain)

Kim, J. Diaminopimelate decarboxylase from Arabidopsis contains motifs for pyridoxal-5'-phosphate and substrate (2006), Asian J. Plant Sci., 5, 260-265.
Organisms: Arabidopsis thaliana
Protein: LYSA1 (Q949X7), LYSA2 (Q94A94) (LYSA1 (Q949X7): precursor DAPDC1; gene DAPDC1; LYSA2 (Q94A94): DAPDC2; gene DAPDC2)
Natural substrates and products: diaminopimelate -> L-lysine + CO2; diaminopimelate -> L-lysine + CO2 (a step in the lysine biosynthetic pathway, overview)
Cofactors: pyridoxal 5'-phosphate; pyridoxal 5'-phosphate (dependent on, the DAPDC1 protein contains a PLP binding consensus site, overview)
Localisation: chloroplast (the enzyme contains a transit peptide-like sequence at the N-terminus)
Source tissue: flower; leaf; DAPDC1 spatial expression pattern in various tissues, overview; root; stem
Subunits: x * 53600, about, sequence calculation
Molecular weight: 53600 Da (x * 53600, about, sequence calculation)
pI: 6.54 (sequence calculation)
Cloning: gene DAPDC1, DNA and amino acid sequence determination and analysis, sequence comparisons and phylogenetic tree, overview; gene DAPDC2, localization on chromosome V, DNA and amino acid sequence determination and analysis, sequence comparisons and phylogenetic tree, overview
Names used: DAPDC

Kim, J.; Lee, S. Characterization of a gene encoding diaminopimelate decarboxylase from rice (2006), Integr. Biosci., 10, 197-201.
Organisms: Oryza sativa
Protein: LYSA (Q6ZG77) (a single DAPDC gene)
Natural substrates and products: diaminopimelate; comment, then products: a step in the lysine biosynthetic pathway, overview L-lysine + CO2
Substrates and products: diaminopimelate -> L-lysine + CO2; diaminopimelate a step in the lysine biosynthetic pathway, overview; products: L-lysine + CO2
Cofactors: pyridoxal 5'-phosphate dependent on, the DAPDC1 protein contains a PLP binding consensus site, overview
Localisation: chloroplast the enzyme contains a transit peptide-like sequence at the N-terminus
Subunits: x * 53200, about, sequence calculation
Molecular weight: 53200 x * 53200, about, sequence calculation
Cloning: gene DAPDC, location on chromosome II, DNA and amino acid sequence determination and analysis, sequence comparisons and phylogenetic tree, overview, functional complementation of lysine biosynthesis-defective Escherichia coli strains in minimal medium
Names used: DAPDC

Hu, T.; Wu, D.; Chen, J.; Ding, J.; Jiang, H.; Shen, X. The catalytic intermediate stabilized by a "down" active site loop for diaminopimelate decarboxylase from Helicobacter pylori. Enzymatic characterization with crystal structure analysis (2008), J. Biol. Chem., 283, 21284-21293.
Organisms: Helicobacter pylori
Protein: lysA (P56129)
Substrates and products: meso-2,6-Diaminoheptanedioate -> L-Lysine + CO2
Cofactors: pyridoxal 5'-phosphate
KM: 0.03 mM for meso-2,6-diaminoheptanedioate (mutant enzyme I148L, in 100 mM Tris, pH 8.0); 0.11 mM for meso-2,6-diaminoheptanedioate (mutant enzyme I148F, in 100 mM Tris, pH 8.0); 0.35 mM for meso-2,6-diaminoheptanedioate (mutant enzyme I148A, in 100 mM Tris, pH 8.0); 0.36 mM for meso-2,6-diaminoheptanedioate (mutant enzyme I148G, in 100 mM Tris, pH 8.0); 0.36 mM for meso-2,6-diaminoheptanedioate (mutant enzyme I148K, in 100 mM Tris, pH 8.0); 0.39 mM for meso-2,6-diaminoheptanedioate (wild type enzyme, in 100 mM Tris, pH 8.0); 0.72 mM for meso-2,6-diaminoheptanedioate (mutant enzyme I148D, in 100 mM Tris, pH 8.0)
kcat: 0.07 s-1 for meso-2,6-diaminoheptanedioate (mutant enzyme I148D, in 100 mM Tris, pH 8.0); 0.07 s-1 for meso-2,6-diaminoheptanedioate (mutant enzyme I148G, in 100 mM Tris, pH 8.0); 0.28 s-1 for meso-2,6-diaminoheptanedioate (mutant enzyme I148K, in 100 mM Tris, pH 8.0); 0.33 s-1 for meso-2,6-diaminoheptanedioate (mutant enzyme I148A, in 100 mM Tris, pH 8.0); 0.38 s-1 for meso-2,6-diaminoheptanedioate (mutant enzyme I148L, in 100 mM Tris, pH 8.0); 0.68 s-1 for meso-2,6-diaminoheptanedioate (mutant enzyme I148F, in 100 mM Tris, pH 8.0); 15.65 s-1 for meso-2,6-diaminoheptanedioate (wild type enzyme, in 100 mM Tris, pH 8.0)
Variants: I148A (mutant shows 2% catalytic efficiency compared to the wild type enzyme); I148D (mutant shows 0.2% catalytic efficiency compared to the wild type enzyme); I148F (mutant shows 15% catalytic efficiency compared to the wild type enzyme); I148G (mutant shows 0.5% catalytic efficiency compared to the wild type enzyme); I148K (mutant shows 2% catalytic efficiency compared to the wild type enzyme); I148L (mutant shows 28% catalytic efficiency compared to the wild type enzyme)
Crystal structure: hanging drop vapour diffusion method, in 100 mM bicine, pH 8.0, and 1.6 M ammonium sulfate, at 4°C
Cloning: expressed in Escherichia coli strain BL21 (DE3)
Purification: Ni-NTA resin column chromatography
Names used: DAPDC; meso-diaminopimelate decarboxylase

Weyand, S.; Kefala, G.; Svergun, D.I.; Weiss, M.S. The three-dimensional structure of diaminopimelate decarboxylase from Mycobacterium tuberculosis reveals a tetrameric enzyme organisation (2009), J. Struct. Funct. Genomics, 10, 209-217.
Organisms: Mycobacterium tuberculosis, Mycobacterium tuberculosis H37Rv
Protein: lysA (P9WIU7) [Mycobacterium tuberculosis, Mycobacterium tuberculosis H37Rv]
Substrates and products: meso-2,6-Diaminoheptanedioate -> L-Lysine + CO2 [Mycobacterium tuberculosis, Mycobacterium tuberculosis H37Rv]
Cofactors: pyridoxal 5'-phosphate [Mycobacterium tuberculosis]
Subunits: homodimer (DAPDC is predominantly dimeric in solution) [Mycobacterium tuberculosis]; homotetramer (an equilibrium may exist between the dimeric and the tetrameric form, X-ray crystallography) [Mycobacterium tuberculosis]
Molecular weight: 189000 Da (X-ray scattering) [Mycobacterium tuberculosis]
Crystal structure: hanging drop vapor diffusion method, using 20-23% (w/v) PEG-MME 5000, 0.1 M MES pH 6.1-6.6, and 60 mM (NH4)2SO4 [Mycobacterium tuberculosis]
Cloning: expressed in Escherichia coli [Mycobacterium tuberculosis]
Names used: DAPDC [Mycobacterium tuberculosis]

Fogle, E.J.; Toney, M.D. Analysis of catalytic determinants of diaminopimelate and ornithine decarboxylases using alternate substrates (2011), Biochim. Biophys. Acta, 1814, 1113-1119.
Organisms: Mycobacterium tuberculosis, Mycobacterium tuberculosis H37Rv
Protein: lysA (P9WIU7) [Mycobacterium tuberculosis, Mycobacterium tuberculosis H37Rv]
Substrates and products: D,D-2,6-diaminoheptanedioate -> L-lysine + CO2 [Mycobacterium tuberculosis, Mycobacterium tuberculosis H37Rv]; DD-2,6-diaminoheptanedioate -> L-lysine + CO2 (DD-2,6-diaminoheptanedioate is a reasonable substrate for DAPDC but with an about 100fold lower kcat/Km value than DL-DAP) [Mycobacterium tuberculosis]; DL-2,6-diaminoheptanedioate -> L-lysine + CO2 [Mycobacterium tuberculosis]; meso-2,6-Diaminoheptanedioate -> L-Lysine + CO2 [Mycobacterium tuberculosis, Mycobacterium tuberculosis H37Rv]; meso-2,6-Diaminoheptanedioate -> L-Lysine + CO2 (commercial meso-2,6-diaminoheptanedioate is a mixture of 50% DL-2,6-diaminoheptanedioate, 25% DD-2,6-diaminoheptanedioate and 25% LL-2,6-diaminoheptanedioate) [Mycobacterium tuberculosis]; the reaction catalyzed by diaminopimelate decarboxylase on D stereocenters could be a concerted, backside electrophilic substitution reaction with simultaneous CO2 loss from Calpha and proton donation to the backside of Calpha from Lys72 [Mycobacterium tuberculosis, Mycobacterium tuberculosis H37Rv]
Cofactors: pyridoxal 5'-phosphate [Mycobacterium tuberculosis]
Inhibitors (-): D-Lysine (a small amount of decarboxlation occurs) [Mycobacterium tuberculosis]; L,L-2,6-diaminoheptanedioate (no detectable amounts of decarboxylation products) [Mycobacterium tuberculosis]; L-lysine (no detectable amounts of decarboxylation products) [Mycobacterium tuberculosis]; LL-2,6-Diaminoheptanedioate [Mycobacterium tuberculosis]
Ki: 1.6 mM for L,L-2,6-diaminoheptanedioate (pH 7.8, 25°C) [Mycobacterium tuberculosis]; 1.6 mM for LL-2,6-Diaminoheptanedioate (in 100 mM TEA-HCl pH 7.8, temperature not specified in the publication) [Mycobacterium tuberculosis]; 1.8 mM for L-lysine (pH 7.8, 25°C) [Mycobacterium tuberculosis]; 1.8 mM for L-lysine (in 100 mM TEA-HCl pH 7.8, temperature not specified in the publication) [Mycobacterium tuberculosis]; 26 mM for D-Lysine (pH 7.8, 25°C) [Mycobacterium tuberculosis]; 26 mM for D-Lysine (in 100 mM TEA-HCl pH 7.8, temperature not specified in the publication) [Mycobacterium tuberculosis]
KM: 0.4 mM for meso-2,6-diaminoheptanedioate (pH 7.8, 25°C) [Mycobacterium tuberculosis]; 0.43 mM for DL-2,6-Diaminoheptanedioate (in 100 mM TEA-HCl pH 7.8, temperature not specified in the publication) [Mycobacterium tuberculosis]; 1-7 mM for D,D-2,6-diaminoheptanedioate (pH 7.8, 25°C) [Mycobacterium tuberculosis]
kcat: 1.8 s-1 for D,D-2,6-diaminoheptanedioate (pH 7.8, 25°C) [Mycobacterium tuberculosis]; 1.8 s-1 for DD-2,6-diaminoheptanedioate (in 100 mM TEA-HCl pH 7.8, temperature not specified in the publication) [Mycobacterium tuberculosis]; 7.1 s-1 for meso-2,6-diaminoheptanedioate (pH 7.8, 25°C) [Mycobacterium tuberculosis]; 7.1 s-1 for meso-2,6-diaminoheptanedioate (in 100 mM TEA-HCl pH 7.8, temperature not specified in the publication) [Mycobacterium tuberculosis]; 7.1 s-1 for DL-2,6-Diaminoheptanedioate (in 100 mM TEA-HCl pH 7.8, temperature not specified in the publication) [Mycobacterium tuberculosis]
kcat/KM: 0.1 mM-1 s-1 for D,D-2,6-diaminoheptanedioate (pH 7.8, 25°C) [Mycobacterium tuberculosis]; 16 mM-1 s-1 for DL-2,6-Diaminoheptanedioate (in 100 mM TEA-HCl pH 7.8, temperature not specified in the publication) [Mycobacterium tuberculosis]; 18 mM-1 s-1 for meso-2,6-diaminoheptanedioate (pH 7.8, 25°C) [Mycobacterium tuberculosis]
Purification: Ni-NTA column chromatography [Mycobacterium tuberculosis]
Names used: DAPDC [Mycobacterium tuberculosis]

Cheraghi, S.; Akbarzade, A.; Farhangi, A.; Chiani, M.; Saffari, Z.; Ghassemi, S.; Rastegari, H.; Mehrabi, M. Improved production of L-lysine by over-expression of meso-diaminopimelate decarboxylase enzyme of Corynebacterium glutamicum in Escherichia coli (2010), Pak. J. Biol. Sci., 13, 504-508.
Organisms: Corynebacterium glutamicum, Corynebacterium glutamicum ATC21799
Substrates and products: meso-2,6-Diaminoheptanedioate -> L-Lysine + CO2 [Corynebacterium glutamicum, Corynebacterium glutamicum ATC21799]
Cofactors: pyridoxal 5'-phosphate [Corynebacterium glutamicum]
Expression: up-regulated (a 2fold increase in L-lysine production is observed after introduction of the cloned LysA gene into Escherichia coli) [Corynebacterium glutamicum]
Subunits: x * 47000, estimated from amino acid sequence [Corynebacterium glutamicum]; x * 50290, recombinant protein, estimated from SDS-PAGE [Corynebacterium glutamicum]
Molecular weight: 47000 Da (x * 47000, estimated from amino acid sequence) [Corynebacterium glutamicum]; 50290 Da (x * 50290, recombinant protein, estimated from SDS-PAGE) [Corynebacterium glutamicum]
Cloning: expressed in Escherichia coli BL21(DE3) cells [Corynebacterium glutamicum]
Names used: LysA [Corynebacterium glutamicum]; meso-DAP decarboxylase [Corynebacterium glutamicum]; meso-diaminopimelate decarboxylase [Corynebacterium glutamicum]

Oliver, M.R.; Crowther, J.M.; Leeman, M.M.; Kessans, S.A.; North, R.A.; Donovan, K.A.; Griffin, M.D.; Suzuki, H.; Hudson, A.O.; Kasanmascheff, M.; Dobson, R.C. The purification, crystallization and preliminary X-ray diffraction analysis of two isoforms of meso-diaminopimelate decarboxylase from Arabidopsis thaliana (2014), Acta Crystallogr. Sect. F, 70, 663-668.
Organisms: Arabidopsis thaliana
Protein: LYSA1 (Q949X7), LYSA2 (Q94A94) (LYSA1 (Q949X7): isoform DAPDC 1; LYSA2 (Q94A94): isoform DAPDC 2)
Localisation: chloroplast
Crystal structure: to 2.0 A resolution; to 2.3 A resolution
Cloning: expression in Escherichia coli
Names used: At3g14390 (locus name); At5g11880 (locus name); DAP decarboxylase 1; DAP decarboxylase 2; DAPDC 1; DAPDC 2; diaminopimelate decarboxylase 1; diaminopimelate decarboxylase 2; LYSA1; LYSA2

Son, H.F.; Kim, K.J. Structural basis for substrate specificity of meso-diaminopimelic acid decarboxylase from Corynebacterium glutamicum (2018), Biochem. Biophys. Res. Commun., 495, 1815-1821 .
Organisms: Corynebacterium glutamicum, Corynebacterium glutamicum ATCC 13032 / DSM 20300 / JCM 1318 / LMG 3730 / NCIMB 10025
Protein: lysA (P09890) [Corynebacterium glutamicum, Corynebacterium glutamicum ATCC 13032 / DSM 20300 / JCM 1318 / LMG 3730 / NCIMB 10025]
Natural substrates and products: meso-2,6-Diaminoheptanedioate -> L-Lysine + CO2 [Corynebacterium glutamicum, Corynebacterium glutamicum ATCC 13032 / DSM 20300 / JCM 1318 / LMG 3730 / NCIMB 10025]
Substrates and products: the position of the alpha15 helix in CgDAPDC and the residues located on the helix are crucial for determining the substrate specificities of the amino acid decarboxylases. Substrate binding mode of enzyme CgDAPDC, substrate binding site involves residues Arg302, Arg343, Tyr347, Glu375, Tyr404, Met408, and Tyr412 [Corynebacterium glutamicum, Corynebacterium glutamicum ATCC 13032 / DSM 20300 / JCM 1318 / LMG 3730 / NCIMB 10025]
Cofactors: pyridoxal 5'-phosphate (PLP, the PLP cofactor is tightly bound at the center of the barrel domain and forms a Schiff base with the catalytic Lys75 residue, binding structure analysis, overview) [Corynebacterium glutamicum]
Function: metabolism (enzyme meso-diaminopimelic acid decarboxylase (DAPDC) catalyzes the final step in the de novo L-lysine biosynthetic pathway by converting meso-diaminopimelic acid (meso-DAP) into L-lysine by decarboxylation reaction) [Corynebacterium glutamicum]
Variants: E375A (site-directed mutagenesis of a substrate binding site residue, the mutant is almost completely inactive) [Corynebacterium glutamicum]; M408A (site-directed mutagenesis of a substrate binding site residue, the mutant is almost completely inactive) [Corynebacterium glutamicum]; R302A (site-directed mutagenesis of a substrate binding site residue, the mutant shows about 65% reduced activity compared to wild-type) [Corynebacterium glutamicum]; R343A (site-directed mutagenesis of a substrate binding site residue, the mutant is almost completely inactive) [Corynebacterium glutamicum]; Y347A (site-directed mutagenesis of a substrate binding site residue, the mutant is almost completely inactive) [Corynebacterium glutamicum]; Y412A (site-directed mutagenesis of a substrate binding site residue, the mutant is almost completely inactive) [Corynebacterium glutamicum]
Subunits: dimer (2 * 47400, recombinant His6-tagged enzyme, SDS-PAGE) [Corynebacterium glutamicum]
Molecular weight: 95000 Da (recombinant His6-tagged enzyme, gel filtration) [Corynebacterium glutamicum]
Crystal structure: purified recombinant enzyme complexed with pyridoxal 5'-phosphate cofactor alone or with pyridoxal 5'-phosphate cofactor and product L-lysine, sitting drop vapor diffusion method, mixing of 0.001 ml of 60 mg/ml protein in 40 mM Tris-HCl, pH 8.0, and 150 mM NaCl with 0.001 ml of reservoir solution, containing 0.8 M sodium citrate tribasic and 0.1 M sodium cacodylate, pH 6.5, and equilibration against 005 ml of reservoir solution, soaking of crystals in 10 mM ligand-containing mother liquor, X-ray diffraction structure determination and analysis at 1.72-2.40 A resolution, molecular replacement using the structure of Mycobacterium tuberculosis meso-diaminopimelate decarboxylase structure, PDB ID 1HKV, as search model, modeling [Corynebacterium glutamicum]
Cloning: gene lysA, sequence comparisons, recombinant expression of His6-tagged wild-type and mutant enzymes in Escherichia coli strain BL21(DE3) [Corynebacterium glutamicum]
Purification: recombinant His6-tagged wild-type and mutant enzymes from Escherichia coli strain BL21(DE3) by nickel affinity chromatography and gel filtration [Corynebacterium glutamicum]
Names used: CgDAPDC [Corynebacterium glutamicum]; Cgl1180 [Corynebacterium glutamicum]; DAPDC [Corynebacterium glutamicum]; LysA [Corynebacterium glutamicum]; meso-diaminopimelic acid decarboxylase [Corynebacterium glutamicum]